Organism: Rhodobacterales
Source: RegPrecise 3
Regulator type: Transcription factor
Regulation mode: repressor
Genomes: Silicibacter TM1040 (6 genes); Sulfitobacter sp. EE-36 (5 genes); Roseovarius nubinhibens ISM (6 genes); Oceanicaulis alexandrii HTCC2633 (1 genes); Hyphomonas neptunium ATCC 15444 (1 genes); Silicibacter pomeroyi DSS-3 (4 genes); Oceanicola batsensis HTCC2597 (6 genes); Rhodobacter sphaeroides 2.4.1 (5 genes); Jannaschia sp. CCS1 (4 genes); Loktanella vestfoldensis SKA53 (4 genes); Oceanicola granulosus HTCC2516 (4 genes); Roseobacter sp. MED193 (4 genes); Roseovarius sp. 217 (4 genes); Rhodobacterales bacterium HTCC2654 (4 genes); Paracoccus denitrificans PD1222 (5 genes)
Most common sites: AACGTGTTATAACATAACGAATC, ATAACGTTATGATATAACACCAG, TGATTGTTATCTTATAACATTTC, CTGGTGTTATATCATAACGTTAT, GTTACGTTATAACATAACGAATC, GTGTTGATATGTTATAACGTGTG

Regulated gene orthologs, most conserved first:
- znuA (Zinc ABC transporter, periplasmic-binding protein ZnuA): 13 of 15 genomes (TM1040_3616, EE36_13038, ISM_14180, SPO0987, OB2597_14476, RSP_3571, Jann_0312, SKA53_01411, OG2516_06072, MED193_01520, ROS217_23037, RB2654_20868, Pden_4140)
- zur (Zinc uptake regulation protein Zur): 13 of 15 genomes (TM1040_3615, EE36_13033, ISM_14175, SPO0986, OB2597_14481, RSP_3569, Jann_0313, SKA53_01416, OG2516_06067, MED193_01515, ROS217_23042, RB2654_20873, Pden_4139)
- znuC (Zinc ABC transporter, ATP-binding protein ZnuC): 13 of 15 genomes (TM1040_3614, EE36_13028, ISM_14170, SPO0985, OB2597_14486, RSP_3568, Jann_0314, SKA53_01421, OG2516_06062, MED193_01510, ROS217_23047, RB2654_20878, Pden_4138)
- znuB (Zinc ABC transporter, inner membrane permease protein ZnuB): 13 of 15 genomes (TM1040_3613, EE36_13023, ISM_14165, SPO0984, OB2597_14491, RSP_3567, Jann_0315, SKA53_01426, OG2516_06057, MED193_01505, ROS217_23052, RB2654_20883, Pden_4137)
- zinT (Candidate zinc-binding lipoprotein ZinT): 4 of 15 genomes (TM1040_0201, EE36_11254, ISM_05645, RSP_3117)
- yciC (Putative zinc chaperone, COG0523 family): 4 of 15 genomes (TM1040_0080, ISM_00325, OB2597_20981, Pden_1338)
- omr (Predicted zinc-regulated TonB-dependent outer membrane transporter): 2 of 15 genomes (OA2633_05989, HNE_1973)
- trxR (Thioredoxin reductase (EC 1.8.1.9)): 1 of 15 genomes (OB2597_20976)

Regulog: Zur - Rhodobacterales
Biological process: Zinc homeostasis
Effector: Zinc ion, (Zn2+)
Regulator family: FUR
